MNXR196282: L-arginine,2-oxoglutarate:oxygen oxidoreductase (succinate-forming)

Reaction: L-glutamate 5-semialdehyde (MNXM1093051) + CO2 (MNXM13) + succinate (MNXM25) + guanidine (MNXM2828) = 2-oxoglutarate (MNXM1368744) + O2 (MNXM735438) + L-arginine (MNXM739527)
Mass and charge balanced.
Compounds:
- L-glutamate 5-semialdehyde (MNXM1093051; chebi:58066), C5H9NO3, charge 0, SMILES [NH3+][C@@H](CCC=O)C(=O)[O-]
- CO2 (MNXM13; chebi:16526), CO2, charge 0, SMILES O=C=O
- succinate (MNXM25; chebi:30031), C4H4O4, charge -2, SMILES O=C([O-])CCC(=O)[O-]
- guanidine (MNXM2828; chebi:30087), CH6N3, charge 1, SMILES [H]N([H])C(N([H])[H])=[N+]([H])[H]
- 2-oxoglutarate (MNXM1368744; chebi:16810), C5H4O5, charge -2, SMILES O=C([O-])CCC(=O)C(=O)[O-]
- O2 (MNXM735438; chebi:15379), O2, charge 0, SMILES O=O
- L-arginine (MNXM739527; chebi:32682), C6H15N4O2, charge 1, SMILES NC(=[NH2+])NCCC[C@H]([NH3+])C(=O)[O-]
EC numbers: 1.14.20.7 (2-oxoglutarate/L-arginine monooxygenase/decarboxylase (succinate-forming))

The same reaction in each source database:
- KEGG R09785 (L-arginine,2-oxoglutarate:oxygen oxidoreductase (succinate-forming)): L-Arginine + 2-Oxoglutarate + Oxygen <=> L-Glutamate 5-semialdehyde + Guanidine + Succinate + CO2
- MetaCyc RXN-13396: L-arginine + 2-oxoglutarate + dioxygen => L-glutamate 5-semialdehyde + guanidinium + succinate + CO2
- Rhea 31535: L-arginine + 2-oxoglutarate + O2 = guanidine + L-glutamate 5-semialdehyde + succinate + CO2
